Type: small molecule
Organism: Homo sapiens

Curated causal relations that act on it:
1. Trifunctional enzyme (complex: HADHA, HADHB) up-regulates the quantity of [this small molecule] by chemical modification.
  Evidence (PMID 29551309; Homo sapiens): The second step in the β-oxidation of fatty acids is the hydration of the trans-double bond to generate a 3-l-hydroxyacyl-coA ester, catalyzed by enoyl-coA hydratase. In the third step, 3-l-hydroxyacyl-coA dehydrogenase catalyzes the oxidation of the 3-l-hydroxyacyl-coA ester to a 3-ketoacyl-coA intermediate while NADH is generated from NAD+. The fourth and final step is the thiolytic cleavage of the chain by a ketothiolase, generating acetyl-coA and a fatty-acyl-coA two carbon atoms shorter. This shortened acyl-coA ester may start again the oxidation cycle. (Fig. 3) In humans, a single enzyme catalyzes the three last steps in the β-oxidation of long-chain fatty acids, the mitochondrial trifunctional protein (MTP) complex
2. 3-oxodecanoyl-CoA (small molecule) up-regulates the quantity of [this small molecule] as its precursor.
  Evidence (PMID 29551309; Homo sapiens): The second step in the β-oxidation of fatty acids is the hydration of the trans-double bond to generate a 3-l-hydroxyacyl-coA ester, catalyzed by enoyl-coA hydratase. In the third step, 3-l-hydroxyacyl-coA dehydrogenase catalyzes the oxidation of the 3-l-hydroxyacyl-coA ester to a 3-ketoacyl-coA intermediate while NADH is generated from NAD+. The fourth and final step is the thiolytic cleavage of the chain by a ketothiolase, generating acetyl-coA and a fatty-acyl-coA two carbon atoms shorter. This shortened acyl-coA ester may start again the oxidation cycle. (Fig. 3) In humans, a single enzyme catalyzes the three last steps in the β-oxidation of long-chain fatty acids, the mitochondrial trifunctional protein (MTP) complex
3. ACADM (Medium-chain specific acyl-CoA dehydrogenase, mitochondrial) down-regulates the quantity of [this small molecule] by chemical modification.
  Evidence (PMID 3035565; Homo sapiens): Medium-chain acyl-CoA dehydrogenase (MCAD; acyl-CoA: (acceptor) 2,3- oxidoreductase, EC 1.3.99.3) is one of three similar enzymes that catalyze the initial step of fatty acid beta-oxidation.

Regulated entity: octanoyl-CoA
Identifier: CHEBI:15533